vanillin biosynthesis I (MetaCyc pathway; reactions matched in BKMS-react)

-  (EC 2.1.1); caffeate O-methyltransferase (EC 2.1.1.68) [Arabidopsis thaliana OMT1]: S-adenosyl-L-methionine + protocatechuic aldehyde = S-adenosyl-L-homocysteine + 4-hydroxy-3-methoxybenzaldehyde
   note: natural substrates
   ids: MetaCyc RXN-8873; BRENDA BS319841
-  (EC 3.7.1): 4-coumarate + H2O = 4-hydroxybenzaldehyde + acetate
   note: natural substrates
   ids: MetaCyc RXN-8871
- unspecific monooxygenase (EC 1.14.14.1) [Homo sapiens CYP1A1, CYP1A2, CYP1B1, CYP26C1, CYP2A7, CYP2A13, CYP2C8, CYP2C9, CYP2C18, CYP2C19, CYP2D7, CYP2E1; Mus musculus Cyp1a1, Cyp1a2, Cyp1b1, Cyp2c37, Cyp2c38, Cyp2c39, Cyp2c54, Cyp2c55, Cyp26c1, Cyp2a4, Cyp2a5, Cyp2a12; Arabidopsis thaliana CYP86A2, CYP86A4, CYP86A7, CYP86A8; Bacillus subtilis subsp. subtilis str. 168 cypB, cypD]: 4-hydroxybenzaldehyde + reduced [NADPH-hemoprotein reductase] + dioxygen = 3,4-dihydroxybenzaldehyde + oxidized [NADPH-hemoprotein reductase] + H2O
   note: natural substrates, generic, protein
   ids: MetaCyc RXN-8872
Gene names in square brackets are Swiss-Prot proteins with that EC number.